Pathway figure: A current model of the yeast HOG osmoregulatory signal transduction pathway
Paper: Requirement of STE50 for Osmostress-Induced Activation of the STE11 Mitogen-Activated Protein Kinase Kinase Kinase in  the High-Osmolarity Glycerol Response Pathway. Francesc Posas, et al. Mol Cell Biol. 1998 Oct;18(10):5788-5796. PMC109165, F1
Candidate Homo sapiens genes, from OCR of the figure and alias matching: MAP2K5, MAPK3, MAPK1, MAP2K3, MAPK12, MAPK14, MAPK13, MAPK8, MAP2K6, MAPK9, MAPK10, MAPK11, BUB1B, MAP2K4, MAP2K7

Caption: Schematic diagram of a current model of the yeast HOG osmoregulatory signal transduction pathway. The arrows do not necessarily indicate direct interactions.
